Type: protein
Organism: Homo sapiens

Curated causal relations that act on it:
1. ATR (Serine/threonine-protein kinase ATR) down-regulates the activity of [this protein] by phosphorylation at Ser652 (RLKSDVLsQLPAKQR).
  Evidence (PMID 23873943; Homo sapiens, HEK-293 cell): ATR phosphorylates [this protein] on S652, thereby limiting its fork regression activities and preventing aberrant fork processing. Thus, phosphorylation of [this protein] is one mechanism by which ATR prevents fork collapse, promotes the completion of DNA replication, and maintains genome integrity.

Regulated entity: SMARCAL1
Identifier: Q9NZC9
Protein name: SNF2 related chromatin remodeling annealing helicase 1